Tryptophanyl-tRNA synthetase, mitochondrial (gene WARS2, UniProt Q3T099, BMDBP00929)

Organism: Bos taurus
Type: enzyme
EC: 6.1.1.2
General function: Translation, ribosomal structure and biogenesis
Specific function: Mitochondrial aminoacyl-tRNA synthetase that activate and transfer the amino acids to their corresponding tRNAs during the translation of mitochondrial genes and protein synthesis.

Pathways
Tryptophan Metabolism (SMP0087237)

Associated metabolites
L-Tryptophan